microRNA: hsa-miR-5196-3p
Species: Homo sapiens
Database: miRTarBase
Content: experimentally tested microRNA to target interactions; genes are those of the organism named

Weak evidence from HITS-CLIP, PMID 19536157 (28):
- ABL2 (ABL proto-oncogene 2, non-receptor tyrosine kinase)
- TM9SF2 (transmembrane 9 superfamily member 2)
- ZCCHC14 (zinc finger CCHC-type containing 14)
- SPA17 (sperm autoantigenic protein 17)
- CFAP410 (cilia and flagella associated protein 410)
- KCNJ6 (potassium inwardly rectifying channel subfamily J member 6)
- TRAF1 (TNF receptor associated factor 1)
- ADAMTS1 (ADAM metallopeptidase with thrombospondin type 1 motif 1)
- GYS1 (glycogen synthase 1)
- RBM41 (RNA binding motif protein 41)
- HACD4 (3-hydroxyacyl-CoA dehydratase 4)
- IFTAP (intraflagellar transport associated protein)
- SCRT1 (scratch family transcriptional repressor 1)
- LRRC42 (leucine rich repeat containing 42)
- TRIM35 (tripartite motif containing 35)
- GADD45GIP1 (GADD45G interacting protein 1)
- JMJD4 (jumonji domain containing 4)
- PLA2G2C (phospholipase A2 group IIC)
- STK40 (serine/threonine kinase 40)
- SHROOM4 (shroom family member 4)
- ASCL5 (achaete-scute family bHLH transcription factor 5)
- ANKS1A (ankyrin repeat and sterile alpha motif domain containing 1A)
- PCDH17 (protocadherin 17)
- UNC13A (unc-13 homolog A)
- ALG9 (ALG9 alpha-1,2-mannosyltransferase)
- SOX9 (SRY-box transcription factor 9)
- PSAPL1 (prosaposin like 1)
- GRM1 (glutamate metabotropic receptor 1)

Weak evidence from HITS-CLIP, PMID 23313552 (1):
- SMC1A (structural maintenance of chromosomes 1A)

Weak evidence from HITS-CLIP, PMID 23824327 (62):
SVEP1, NIPA1, C2orf15, EXTL3, ESS2, NOTCH1, GRIN2B, LNPEP, RAX, KIAA1549L, PDCD11, ZMAT4, DAZAP2, SLFN12L, EIF2AK2, HIVEP3, CCDC174, ZNF195, IMPG2, ITK, TMEM109, ADPRH, TM4SF20, CATSPER4, SLC25A4,
PAQR8, C6orf132, KAT14, PHF1, HMGB1, DUSP10, TMEM92, ARHGAP35, KIF26A, GRID1, C6, RHOB, ZNF614, TAOK1, ZNF512B, MRM3, GPR107, PRKCA, UST, RRP36, MLXIPL, MTARC2, LYRM7, CCDC18, DAAM2,
AP5B1, SPPL3, CD44, SLC66A2, RBM23, TP53, ODAPH, TLNRD1, SAR1A, DERL2, ELOVL4, HLCS

Weak evidence from HITS-CLIP, PMID 27418678 (1):
ACTC1

Weak evidence from HITS-CLIP, PMID 28735896 (6):
- CPLANE2 (ciliogenesis and planar polarity effector complex subunit 2)
- ERC1 (ELKS/RAB6-interacting/CAST family member 1)
- SEMA6D (semaphorin 6D)
- THRB (thyroid hormone receptor beta)
- TNPO3 (transportin 3)
- XPC (XPC complex subunit, DNA damage recognition and repair factor)

Weak evidence from PAR-CLIP, PMID 20371350 (6):
- AKT3 (AKT serine/threonine kinase 3)
- CDCP1 (CUB domain containing protein 1)
- ELOA (elongin A)
- FZR1 (fizzy and cell division cycle 20 related 1)
- G6PC1 (glucose-6-phosphatase catalytic subunit 1)
- PYGB (glycogen phosphorylase B)

Weak evidence from PAR-CLIP, PMID 21572407 (2):
CRAMP1, ZC3H12C

Weak evidence from PAR-CLIP, PMID 22012620 (5):
- IFT54 (intraflagellar transport 54)
- CMSS1 (cms1 ribosomal small subunit homolog)
- KCNJ1 (potassium inwardly rectifying channel subfamily J member 1)
- BORCS5 (BLOC-1 related complex subunit 5)
- BDP1 (BDP1 general transcription factor IIIB subunit)

Weak evidence from PAR-CLIP, PMID 22291592 (1):
- ARHGEF3 (Rho guanine nucleotide exchange factor 3)

Weak evidence from PAR-CLIP, PMID 23446348 (1):
- LRRC2 (leucine rich repeat containing 2)

Weak evidence from PAR-CLIP, PMID 23592263 (4):
- GNAS (GNAS complex locus)
- H3-3B (H3.3 histone B)
- H3-5 (H3.5 histone)
- TECPR2 (tectonin beta-propeller repeat containing 2)

Weak evidence from PAR-CLIP, PMID 23708386 (1):
HOXC8

Weak evidence from PAR-CLIP, PMID 24398324 (1):
- TXNIP (thioredoxin interacting protein)

Weak evidence from PAR-CLIP, PMID 26701625 (3):
- ATP6V0E1 (ATPase H+ transporting V0 subunit e1)
- CAPNS1 (calpain small subunit 1)
- MEX3C (mex-3 RNA binding family member C)

Weak evidence from PAR-CLIP, PMID 27292025 (3):
- CASP8 (caspase 8)
- PCGF3 (polycomb group ring finger 3)
- ZNF460 (zinc finger protein 460)
